Participants:
- (2E,7Z,10Z,13Z,16Z)-docosapentaenoyl-CoA [(2E,7Z,10Z,13Z,16Z)-docosapentaenoyl-CoA(4−)]: CHEBI:76416; formula C43H64N7O17P3S, charge -4; SMILES CCCCC/C=C\C/C=C\C/C=C\C/C=C\CCC/C=C/C(=O)SCCNC(=O)CCNC(=O)[C@H](O)C(C)(C)COP(=O)([O-])OP(=O)([O-])OC[C@H]1O[C@@H](n2cnc3c(N)ncnc32)[C@H](O)[C@@H]1OP(=O)([O-])[O-]
- NADPH [NADPH(4−)]: CHEBI:57783; formula C21H26N7O17P3, charge -4; SMILES NC(=O)C1=CN([C@@H]2O[C@H](COP(=O)([O-])OP(=O)([O-])OC[C@H]3O[C@@H](n4cnc5c(N)ncnc54)[C@H](OP(=O)([O-])[O-])[C@@H]3O)[C@@H](O)[C@H]2O)C=CC1
- H(+) [hydron]: CHEBI:15378; formula H, charge 1; SMILES [H+]
- (7Z,10Z,13Z,16Z)-docosatetraenoyl-CoA [(7Z,10Z,13Z,16Z)-docosatetraenoyl-CoA(4−)]: CHEBI:73856; formula C43H66N7O17P3S, charge -4; SMILES CCCCC/C=C\C/C=C\C/C=C\C/C=C\CCCCCC(=O)SCCNC(=O)CCNC(=O)[C@H](O)C(C)(C)COP(=O)([O-])OP(=O)([O-])OC[C@H]1O[C@@H](n2cnc3c(N)ncnc32)[C@H](O)[C@@H]1OP(=O)([O-])[O-]
- NADP(+) [NADP(3−)]: CHEBI:58349; formula C21H25N7O17P3, charge -3; SMILES NC(=O)c1ccc[n+]([C@@H]2O[C@H](COP(=O)([O-])OP(=O)([O-])OC[C@H]3O[C@@H](n4cnc5c(N)ncnc54)[C@H](OP(=O)([O-])[O-])[C@@H]3O)[C@@H](O)[C@H]2O)c1
Reaction SMILES (left to right): CCCCC/C=C\C/C=C\C/C=C\C/C=C\CCC/C=C/C(=O)SCCNC(=O)CCNC(=O)[C@H](O)C(C)(C)COP(=O)([O-])OP(=O)([O-])OC[C@H]1O[C@@H](N2C=NC3=C2N=CN=C3N)[C@H](O)[C@@H]1OP(=O)([O-])[O-].NC(=O)C1=CN([C@@H]2O[C@H](COP(=O)([O-])OP(=O)([O-])OC[C@H]3O[C@@H](N4C=NC5=C4N=CN=C5N)[C@H](OP(=O)([O-])[O-])[C@@H]3O)[C@@H](O)[C@H]2O)C=CC1.[H+]>>CCCCC/C=C\C/C=C\C/C=C\C/C=C\CCCCCC(=O)SCCNC(=O)CCNC(=O)[C@H](O)C(C)(C)COP(=O)([O-])OP(=O)([O-])OC[C@H]1O[C@@H](N2C=NC3=C2N=CN=C3N)[C@H](O)[C@@H]1OP(=O)([O-])[O-].NC(=O)C1=CC=C[N+]([C@@H]2O[C@H](COP(=O)([O-])OP(=O)([O-])OC[C@H]3O[C@@H](N4C=NC5=C4N=CN=C5N)[C@H](OP(=O)([O-])[O-])[C@@H]3O)[C@@H](O)[C@H]2O)=C1
Status: approved, chemically balanced.

Enzymes curated in Swiss-Prot (4 proteins, 4 organisms):
- Homo sapiens (Human): TECR, Very-long-chain enoyl-CoA reductase (Q9NZ01; physiological direction left-to-right; experimental; PMID:12482854)
- Bos taurus (Bovine): TECR, Very-long-chain enoyl-CoA reductase (Q3ZCD7; physiological direction left-to-right; by similarity)
- Mus musculus (Mouse): Tecr, Very-long-chain enoyl-CoA reductase (Q9CY27; physiological direction left-to-right; by similarity)
- Rattus norvegicus (Rat): Tecr, Very-long-chain enoyl-CoA reductase (Q64232; physiological direction left-to-right; by similarity)

Literature: PMID:12482854

These participants make up RHEA:39331: (2E,7Z,10Z,13Z,16Z)-docosapentaenoyl-CoA + NADPH + H(+) = (7Z,10Z,13Z,16Z)-docosatetraenoyl-CoA + NADP(+)
Gene Ontology function: GO:0019166 trans-2-enoyl-CoA reductase (NADPH) activity
Specific form of: a long-chain (2E)-enoyl-CoA + NADPH + H(+) = a long-chain 2,3-saturated fatty acyl-CoA + NADP(+) (RHEA:87663)
